Pathway figure: Roles of Wnt5a in cancer metastasis- (A) promoting and (B) suppressive processes
Paper: Challenging role of Wnt5a and its signaling pathway in cancer metastasis (Review). NENG ZHU, et al. Exp Ther Med. 2014 Jul;8(1):3-8. PMC4061222, Figure 1
Text mining of the figure suggests these Homo sapiens genes: WNT5A, ROR2, SIAH2, ARF6, TLR4, CTNNB1

Caption: Roles of Wnt5a in cancer metastasis- (A) promoting and (B) suppressive processes. Fzd, frizzled; PI3K, phosphatidylinositol 3-kinase; PKC, protein kinase C; AKT, protein kinase B; JNK, c-Jun N-terminal kinase; ARF-6, ADP-ribosylation factor 6; IL-10, interleukin-10; CAMKII, Ca2+/calmodulin-dependent protein kinase II; TLR4, Toll-like receptor 4; NFκB, nuclear factor κB; ROR2, receptor tyrosine kinase-like orphan receptor 2.
